OptFlux repository model iAL1006: Transport, peroxisomal membrane (non-carrier mediated)
Organism: an organism that the file does not name
16 reactions.

1. CO2 peroxisomal membrane diffusion (r1292)
   CO2_CO2 [cytosol] <-> CO2_CO2 [peroxisome]

2. 4-hydroxyphenoxyacetate peroxisomal membrane diffusion (r1291)
   4-hydroxyphenoxyacetate_C8H8O4 [cytosol] <-> 4-hydroxyphenoxyacetate_C8H8O4 [peroxisome]

3. 2-hydroxyphenylacetate peroxisomal membrane diffusion (r1290)
   2-hydroxyphenylacetate_C8H8O3 [cytosol] <-> 2-hydroxyphenylacetate_C8H8O3 [peroxisome]

4. decanoate peroxisomal membrane diffusion (r1293)
   decanoate_C10H20O2 [cytosol] <-> decanoate_C10H20O2 [peroxisome]

5. H2O peroxisomal membrane diffusion (r1294)
   H2O_H2O [cytosol] <-> H2O_H2O [peroxisome]

6. heptadecanoate peroxisomal membrane diffusion (r1295)
   heptadecanoate_C17H34O2 [cytosol] <-> heptadecanoate_C17H34O2 [peroxisome]

7. icosanoate peroxisomal membrane diffusion (r1296)
   icosanoate_C20H40O2 [cytosol] <-> icosanoate_C20H40O2 [peroxisome]

8. laurate peroxisomal membrane diffusion (r1297)
   laurate_C12H24O2 [cytosol] <-> laurate_C12H24O2 [peroxisome]

9. myristate peroxisomal membrane diffusion (r1298)
   myristate_C14H28O2 [cytosol] <-> myristate_C14H28O2 [peroxisome]

10. O2 peroxisomal membrane diffusion (r1299)
   O2_O2 [cytosol] <-> O2_O2 [peroxisome]

11. octanoate peroxisomal membrane diffusion (r1300)
   octanoate_C8H16O2 [cytosol] <-> octanoate_C8H16O2 [peroxisome]

12. stearate peroxisomal membrane diffusion (r1305)
   stearate_C18H36O2 [cytosol] <-> stearate_C18H36O2 [peroxisome]

13. palmitate peroxisomal membrane diffusion (r1301)
   palmitate_C16H32O2 [cytosol] <-> palmitate_C16H32O2 [peroxisome]

14. pentadecanoate peroxisomal membrane diffusion (r1302)
   pentadecanoate_C15H29O2 [cytosol] <-> pentadecanoate_C15H29O2 [peroxisome]

15. phenoxyacetate peroxisomal membrane diffusion (r1303)
   phenoxyacetate_C8H8O3 [cytosol] <-> phenoxyacetate_C8H8O3 [peroxisome]

16. phenylacetate peroxisomal membrane diffusion (r1304)
   phenylacetate_C8H8O2 [cytosol] <-> phenylacetate_C8H8O2 [peroxisome]